# High-throughput cluster 210
Organism: Saccharomyces cerevisiae S288C
Source: YHTP2008, clusters from affinity purification and mass spectrometry

Subunits:
SNX4
SNX41

Related known complex: Atg20p-Snx4p-Snx41p complex